Protoheme biosynthesis in Rhodopseudomonas palustris (strain BisB5)

Class: Porphyrin-containing compound metabolism

Sub-pathway: protoheme from protoporphyrin-IX
Step 1 of 1: Ferrochelatase, gene hemH (RPD_0861), UniProt Q13CU0, EC 4.98.1.1
  heme b + 2 H(+) = protoporphyrin IX + Fe(2+) [RHEA:22584]
  Location: Cytoplasm
  Evidence for the pathway: by sequence model
